Cholates
Homo sapiens, Comparative Toxicogenomics Database, MeSH D020355

Cholates results in increased activity of protein:
- ABCC3 (PMID 17569508)
- NR1H4 (PMID 14684751)

Cholates results in decreased activity of protein:
- ABCB11 (PMID 24014644)

Cholates results in increased expression of mRNA:
- ABCB11 (PMID 14684751)

Cholates results in decreased expression of mRNA:
- CYP7A1 (PMID 14684751)

Cholates results in increased expression of protein:
- NR1H4 (PMID 14684751)

Interactions in context:
- Cholates inhibits the reaction [ABCB11 protein results in increased transport of Taurocholic Acid] (PMID 24014644)
- Cholates inhibits the reaction [SLC22A8 protein affects the transport of estrone sulfate] (PMID 11306713)

Effects on cell and tissue processes:
- [Methotrexate affects steroid metabolic process] which results in decreased abundance of Cholates, in Lymphocytes, Cell Line, Tumor (PMID 36531023)
